A KEGG ortholog group

Pathways:
- Flagellar assembly (map02040)

Functional classification:
- KEGG Orthology (KO) > Brite Hierarchies > Protein families: signaling and cellular processes > Bacterial motility proteins
- Bacterial motility proteins > Flagellar system > Flagellar assembly proteins > M, S, P and L rings

This ortholog is flagellar L-ring protein FlgH.
KEGG ortholog K02393
Symbol: flgH

Genes in model organisms:
- Escherichia coli K-12 MG1655: flgH
- Pseudomonas aeruginosa PAO1: flgH

Cross-references:
- COG: COG2063

References:
- Jones CJ et al. L-, P-, and M-ring proteins of the flagellar basal body of Salmonella typhimurium: gene sequences and deduced protein sequences. J Bacteriol 171:3890-900 (1989) PMID:2544561
